Pyrimidine Biosynthesis in Cricetulus griseus
Subsystem of iCHOv1_DG44, a genome-scale metabolic model of Cricetulus griseus. It holds 1 reaction and 1 gene.
The model file names no subsystems; reactions are grouped by the subsystem or pathway that their identifiers have in BiGG, VMH, KEGG or MetaCyc, so a group may be only a fragment of its pathway.

1. Dihydoorotic acid dehydrogenase (quinone10)
   (S)-Dihydroorotate [cytosol] + Ubiquinone-10 [mitochondria] -> Orotate [cytosol] + Ubiquinol-10 [mitochondria]
   Genes: Dhodh